Organism: Mus musculus
Source: TRRUST v2
Content: regulatory links found by sentence-based text mining and checked by hand

Repressed targets (1):
- E2f1 (E2F transcription factor 1): PMID 18202719

Transcription factor: E2f8 (E2F transcription factor 8)
